EC 3.1.31.1: micrococcal nuclease (BRENDA) (part 5 of 5)
Reaction: endonucleolytic cleavage to nucleoside 3'-phosphates and 3'-phosphooligonucleotide end-products

Protein in Arabidopsis thaliana: TSN1 (Q8VZG7), TSN2 (Q9FLT0) [Sundstroem 2009]
Expression in Arabidopsis thaliana: down-regulated (down-regulation of enzyme using interfering RNA results in pollen degeneration and a dramatic reduction in plant fertility, providing further evidence for an essential role of TSN in plant reproduction) [Sundstroem 2009]
Localisation in Arabidopsis thaliana: cytoplasm (in the interphase and mitosis) [Sundstroem 2009]
Cloning in Arabidopsis thaliana: expression in Escherichia coli [Sundstroem 2009]
Purification in Arabidopsis thaliana: recombinant protein is purified by anion exchange chromatography on a Q Sepharose Fast Flow column using a linear gradient of NaCl (0-500 mM) in 20 mM Tris-HCl at pH 8.0, 2 mM dithiothreitol and 10% glycerol [Sundstroem 2009]
Names used in Arabidopsis thaliana: AtTSN1 [Sundstroem 2009]; AtTSN2 [Sundstroem 2009]; tudor staphylococcal nuclease [Sundstroem 2009]

Protein in Staphylococcus aureus V8: studied in [Taniuchi 1966, Anfinsen 1971]
Substrates and products in Staphylococcus aureus V8: DNA + H2O -> 3'-deoxymononucleotides + dinucleotides [Taniuchi 1966]; RNA + H2O -> nucleoside 3'-phosphates + dinucleotides [Taniuchi 1966, Anfinsen 1971]; DNA + H2O -> 3'-deoxymononucleotides + dinucleotides (in native DNA Xp-dTp and Xp-dAp bonds are preferentially attached in denaturated DNA random cleavage) [Anfinsen 1971]; DNA + H2O -> 3'-deoxymononucleotides + dinucleotides (denaturated DNA is hydrolyzed more rapidly than native DNA) [Anfinsen 1971]; specificity [Anfinsen 1971]; nitrophenyl-pdT + H2O -> ? [Anfinsen 1971]

Protein in Staphylococcus aureus Foggi Worthington: studied in [Sulkowski 1966, Anfinsen 1971, Creighton 1994]
Substrates and products in Staphylococcus aureus Foggi Worthington: DNA + H2O -> 3'-deoxymononucleotides + dinucleotides (in native DNA Xp-dTp and Xp-dAp bonds are preferentially attached in denaturated DNA random cleavage) [Anfinsen 1971]; DNA + H2O -> 3'-deoxymononucleotides + dinucleotides (denaturated DNA is hydrolyzed more rapidly than native DNA) [Anfinsen 1971]; specificity [Anfinsen 1971]; nitrophenyl-pdT + H2O -> ? [Anfinsen 1971]; RNA + H2O -> nucleoside 3'-phosphates + dinucleotides [Anfinsen 1971]

Protein in Staphylococcus aureus N315: nuc (Q7A6P2) (gene nuc1; gene nuc1) [Beenken 2012]; nuc (Q7A6P2) (gene nuc1; strain RN4220, gene nuc1) [Hu 2013]; A0A0H3JPX6, nuc (Q7A6P2) (A0A0H3JPX6: gene nuc2; different USA300 strains, SF8300 and LAC, RN4220, MW2, TCH1516, COL and UAMS-1, gene nuc2; nuc (Q7A6P2): gene nuc1; different USA300 strains, SF8300 and LAC, RN4220, MW2, TCH1516, COL and UAMS-1, gene nuc1) [Kiedrowski 2014]
Substrates and products in Staphylococcus aureus N315: isozyme Nuc1 is active with genomic DNA extracted from Staphylococcus aureus, Listeria monocytogenes, and Salmonella, herring sperm DNA, plasmid DNA pNucc from Staphylococcus aureus and pBR122 from Escherichia coli, and RNA from Staphylococcus aureus, substrate specificity of the recombinant nuclease, overview [Hu 2013]; the wild-type and truncated mutant isozyme Nuc2 degrades several nucleotide substrates, including Staphylococcus aureus genomic DNA, eukaryotic salmon sperm DNA, double-stranded plasmid DNA, and single-stranded DNA [Kiedrowski 2014]

Protein in Escherichia coli: studied in [Calderon 1985, Shortle 1989]; pFOG [Cecchini 1988]
Renaturation in Escherichia coli: reversible thermal denaturation [Calderon 1985]; effect of denaturants at low concentrations on very unstable mutant enzyme forms [Shortle 1989]

Protein in Lactococcus lactis: studied in [Nouaille 2006]
Organism in Lactococcus lactis: complementation of the secretion machinery with Bacillus subtilis SecDF improves secretion of staphylococcal nuclease [Nouaille 2006]

Protein in Staphylococcus aureus KCCM 11335: Korean Culture Center of Microorganisms, Korea [Kwon 2009]
Natural substrates and products in Staphylococcus aureus KCCM 11335: DNA + H2O -> 3'-deoxymononucleotides + dinucleotides [Kwon 2009]

Protein in Staphylococcus aureus CCTCC AB91093: studied in [He 2013]
Substrates and products in Staphylococcus aureus CCTCC AB91093: method development for an ultra-high sensitive and selective fluorescent sensing platform for the enzyme based on enzyme-induced DNA strand scission and the difference in affinity of graphene oxide for single-stranded DNA containing different numbers of bases in length, overview. The adsorption of the dye-labeled ssDNA on graphene oxide makes the dyes close proximity to graphene oxide surface resulting in high efficiency quenching of fluorescence of the dyes. Conversely, and very importantly, in the presence of MNase, it cleaves the dye-labeled ssDNA into small fragments. Substrates are commercial and 6-carboxyfluorescein (FAM)-labeled: 20-mer ssDNA with a sequence of 5'-FAM-TATATGGATGATGTGGTATT-3', 10-mer ssDNA with a sequence of 5'FAM-TATATGGATG-3', and 5-mer ssDNA with a sequence of 5'FAM-TATAT-3' [He 2013]

Protein in Escherichia coli pFOG: pFOG [Cecchini 1988]

Protein in Staphylococcus aureus USA 300 LAC: a community-acquired CA-MRSA strain, gene nuc [Berends 2010]

Protein in Staphylococcus aureus RN4220: gene nuc1 [Tang 2011]

Protein in Staphylococcus sp. FS-A084: A0A076JSR1 (gene nucM) [Schaumburg 2014]

Protein in Staphylococcus sp. FS-A096: A0A076JRM7 (gene nucM) [Schaumburg 2014]

Protein in Staphylococcus sp. FS-Cb1b: A0A076JWH6 (gene nucM) [Schaumburg 2014]

References:
[Sulkowski 1966] Sulkowski, E.; Laskowski, M. Phosphatase-free crystalline micrococcal nuclease (1966), J. Biol. Chem., 241, 4386-4388.
[Taniuchi 1966] Taniuchi, H.; Anfinsen, C.B. The amino acid sequence of an extracellular nuclease of Staphylococcus aureus (1966), J. Biol. Chem., 241, 4366-4385.
[Anfinsen 1971] Anfinsen, C.B; Cuatrecasas, P.; Taniuchi, H. Staphylococcal nuclease chemical properties and catalysis (1971), The Enzymes, 3rd Ed. (Boyer, P. D. , ed. ), 4, 177-204.
[Calderon 1985] Calderon, R.O.; Stolowich, N.J.; Gerlt, J.A.; Sturtevant, J.M. Thermal denaturation of staphylococcal nuclease (1985), Biochemistry, 24, 6044-6049.
[Cecchini 1988] Cecchini, D.J.; Lin Guan, K.; Giese, R.W. Staphylococcal nuclease high-performance liquid chromatographic characterization of diaminooctane-modified DNA and its biotin and fluorescein derivatives (1988), J. Chromatogr., 444, 97-106.
[Shortle 1989] Shortle, D.; Meeker, A.K.; Gerring, S.L. Effects of denaturants at low concentrations on the reversible denaturation of staphylococcal nuclease (1989), Arch. Biochem. Biophys., 272, 103-113.
[Creighton 1994] Creighton, T.E.; Shortle, D. Electrophoretic characterization of the denaturated states of staphylococcal nuclease (1994), J. Mol. Biol., 242, 670-682.
[Nouaille 2006] Nouaille, S.; Morello, E.; Cortez-Peres, N.; Le Loir, Y.; Commissaire, J.; Gratadoux, J.J.; Poumerol, E.; Gruss, A.; Langella, P. Complementation of the Lactococcus lactis secretion machinery with Bacillus subtilis SecDF improves secretion of staphylococcal nuclease (2006), Appl. Environ. Microbiol., 72, 2272-2279.
[Kwon 2009] Kwon, S.R.; Kang, Y.J.; Lee, D.J.; Lee, E.H.; Nam, Y.K.; Kim, S.K.; Kim, K.H. Generation of Vibrio anguillarum Ghost by Coexpression of PhiX 174 Lysis E gene and Staphylococcal Nuclease A Gene (2009), Mol. Biotechnol., 42, 154-159.
[Sundstroem 2009] Sundstroem, J.F.; Vaculova, A.; Smertenko, A.P.; Savenkov, E.I.; Golovko, A.; Minina, E.; Tiwari, B.S.; Rodriguez-Nieto, S.; Zamyatnin, A.A.; Vaelineva, T.; Saarikettu, J.; Frilander, M.J.; Suarez, M.F.; Zavialov, A.; Stahl, U.; Hussey, P.J.; Silvennoinen, O.; Sundberg, E.; Zhivotovsky, B.; Bozhkov, P. Tudor staphylococcal nuclease is an evolutionarily conserved component of the programmed cell death degradome (2009), Nat. Cell Biol., 11, 1347-1354.
[Berends 2010] Berends, E.T.; Horswill, A.R.; Haste, N.M.; Monestier, M.; Nizet, V.; von Koeckritz-Blickwede, M. Nuclease expression by Staphylococcus aureus facilitates escape from neutrophil extracellular traps (2010), J. Innate Immun., 2, 576-586.
[Tang 2011] Tang, J.; Kang, M.; Chen, H.; Shi, X.; Zhou, R.; Chen, J.; Du, Y. The staphylococcal nuclease prevents biofilm formation in Staphylococcus aureus and other biofilm-forming bacteria (2011), Sci. China Life Sci., 54, 863-869.
[He 2013] He, Y.; Xiong, L.H.; Xing, X.J.; Tang, H.W.; Pang, D.W. An ultra-high sensitive platform for fluorescence detection of micrococcal nuclease based on graphene oxide (2013), Biosens. Bioelectron., 42, 467-473.
[Beenken 2012] Beenken, K.E.; Spencer, H.; Griffin, L.M.; Smeltzer, M.S. Impact of extracellular nuclease production on the biofilm phenotype of Staphylococcus aureus under in vitro and in vivo conditions (2012), Infect. Immun., 80, 1634-1638.
[Schaumburg 2014] Schaumburg, F.; Pauly, M.; Schubert, G.; Shittu, A.; Tong, S.; Leendertz, F.; Peters, G.; Becker, K. Characterization of a novel thermostable nuclease homolog (NucM) in a highly divergent Staphylococcus aureus clade (2014), J. Clin. Microbiol., 52, 4036-4038.
[Hu 2013] Hu, Y.; Meng, J.; Shi, C.; Hervin, K.; Fratamico, P.M.; Shi, X. Characterization and comparative analysis of a second thermonuclease from Staphylococcus aureus (2013), Microbiol. Res., 168, 174-182.
[Kiedrowski 2014] Kiedrowski, M.R.; Crosby, H.A.; Hernandez, F.J.; Malone, C.L.; McNamara, J.O.; Horswill, A.R. Staphylococcus aureus Nuc2 is a functional, surface-attached extracellular nuclease (2014), PLoS ONE, 9, e95574.